Archaellin Synthesis in Methanococcus maripaludis
Subsystem of Richards2016 - Genome-scale metabolic reconstruction of Methanococcus maripaludis (iMR539) (BioModels BIOMD0000001099), a genome-scale metabolic model of Methanococcus maripaludis. It holds 13 reactions and 14 genes.

reaction | equation | compartment | EC | gene rule | PMID
rxn00298[c0]: UDP-N-acetyl-D-glucosamine:NAD+ 6-oxidoreductase | H2O + 2 NAD + UDP-N-acetylglucosamine <=> 3 H+ + 2 NADH + UDP-N-acetyl-D-glucosaminouronate | cytosol | 1.1.1.136 | MMP0353 | -
UGAor: UDP-GlcNAcA:NAD+ oxidoreductase | NAD + UDP-N-acetyl-D-glucosaminouronate <=> NADH + H2 + UDP-2-acetamido-2-deoxy-3-oxo-glucuronate[c0] | cytosol | - | MMP0352 | -
UGNAa: UDP-GlcNAC(3keto)A aminase | L-Glutamate + UDP-2-acetamido-2-deoxy-3-oxo-glucuronate[c0] <=> 2-Oxoglutarate + UDP-2-acetamido-3-amino-2,3-dideoxy-glucuronate[c0] | cytosol | - | MMP0351 | -
UGNAna: UDP-GlcNAc(3NH2)A N-acetylase | Acetyl-CoA + UDP-2-acetamido-3-amino-2,3-dideoxy-glucuronate[c0] <=> H+ + CoA + UDP-2,3-diacetamido-2,3-dideoxy-glucuronate[c0] | cytosol | - | MMP0350 | -
UGNAe: UDP-GlcNAc(3NAc)A epimerase | UDP-2,3-diacetamido-2,3-dideoxy-glucuronate[c0] <=> UDP-2,3-diacetamido-2,3-dideoxy-mannuronate[c0] | cytosol | - | MMP0357 | -
UMNAat: UDP-ManNAcA aminotransferase | H2O + L-Glutamine + UDP-2,3-diacetamido-2,3-dideoxy-mannuronate[c0] <=> L-Glutamate + UDP-3-acetamido-2,3-diaminomannuronate[c0] | cytosol | - | MMP1081 and MMP1082 and MMP1083 | -
MANgt: ManNAc3NAmA glycosyltransferase | UDP-3-acetamido-2,3-diaminomannuronate[c0] + Lipid_disaccharide[c0] <=> Lipid_trisaccharide[c0] | cytosol | - | MMP1080 | -
2NACgt: NDP-2-acetamino-2,4-dideoxy-5-O-methyl-hexos-5-ulo-1,5-pyranose glycosyltransferase | NDP-2-acetamino-2,4-dideoxy-5-O-methyl-hexos-5-ulo-1,5-pyranose[c0] + Lipid_trisaccharide[c0] <=> Lipid_tetrasaccharide[c0] | cytosol | - | MMP1088 | -
TSot: Tetrasaccharide oligosaccharyltransferase | L-Threonine + Lipid_tetrasaccharide[c0] <=> Lipid tetrasaccharide Thr[c0] | cytosol | - | MMP1084 | -
GLCgt: GlcNAc3NAcA glycosyltransferase | UDP-2,3-diacetamido-2,3-dideoxy-glucuronate[c0] + Lipid_monosaccharide[c0] <=> Lipid_disaccharide[c0] | cytosol | - | MMP1079 | -
2NACmt: NDP-2-acetamino-2,4-dideoxy-5-O-methyl-hexos-5-ulo-1,5-pyranose methyltransferase | NDP-2-acetamino-2,4-dideoxy-5-O-methyl-hexos-5-ulo-1,5-pyranose[c0] <=> NDP-(5S)-2-acetamido-2,4-dideoxy-5-O-methyl-alpha-L-erythro-hexos-5-ulo-1,5-pyranose[c0] | cytosol | - | MMP1085 | -
TSost: Tetrasaccharide oligosaccharyltransferase | Lipid tetrasaccharide Thr[e0] + Flagellin[e0] <=> Archaellin[e0] | extracellular | - | MMP1424 | -
GALgt: GalNAc glycosyltransferase | UDP-N-acetyl-D-galactosamine + Membrane_lipid[c0] <=> Lipid_monosaccharide[c0] | cytosol | - | - | -